4-(4-cyanophenyl)-2-(2-cyclopentylidenehydrazinyl)thiazole
Mus musculus, Comparative Toxicogenomics Database, MeSH C000588556

4-(4-cyanophenyl)-2-(2-cyclopentylidenehydrazinyl)thiazole results in decreased expression of mRNA:
- Dct, Mitf, Tyr (PMID 28880216)

4-(4-cyanophenyl)-2-(2-cyclopentylidenehydrazinyl)thiazole results in decreased expression of protein:
- Mitf, Tyr (PMID 28880216)

4-(4-cyanophenyl)-2-(2-cyclopentylidenehydrazinyl)thiazole results in decreased activity of protein:
- Nat10 (PMID 28880216)

Effects on cell and tissue processes:
- 4-(4-cyanophenyl)-2-(2-cyclopentylidenehydrazinyl)thiazole results in increased negative regulation of cell population proliferation, in Cell Line, Tumor (PMID 28880216)
- 4-(4-cyanophenyl)-2-(2-cyclopentylidenehydrazinyl)thiazole inhibits the reaction [POMC protein alternative form results in increased positive regulation of melanin biosynthetic process], in Cell Line, Tumor (PMID 28880216)
